glucosinolate biosynthesis from homomethionine

Organisms with evidence: Arabidopsis thaliana
Source: PlantCyc 17.0

Steps:
1. L-homomethionine + 2 dioxygen + 2 reduced [NADPH-hemoprotein reductase] => (E)-4-(methylsulfanyl)butanal oxime + CO2 + 3 H2O + 2 oxidized [NADPH-hemoprotein reductase] (EC 1.14.14.42; RXN-2206)
   enzyme: CYP79F2 homomethionine monooxygenase [Arabidopsis thaliana], encoded by AT1G16400; located in endoplasmic reticulum; evidence: PMID 12609033. Note: Both CYP79F1 and CYP79F2 are involved in methionine-derived aliphatic glucosinolates biosynthesis. CYP79F1 can metabolize homo, di, tri, tetra, penta, and hexahomomethionine to their corresponding aldoximes, and has higher substrate specificity for di or trihomomethionine. CYP79F2, on the other hand, can only metabolize penta and hexahomomethionine. CYP79F1 knockout plants lack short-chain aliphatic glucosinolates, whereas, CYP79F2 knockouts have reduced level of long-chain aliphatic glucosinolates but unchanged level of short chain glucosinolates. CYP79F1 is highly expressed in rosette, stem and silique. CYP79F2 is highly expressed in root.
   enzyme: CYP79F1 homomethionine monooxygenase [Arabidopsis thaliana], gene not recorded (protein CYP79F1 monooxygenase); located in endoplasmic reticulum; evidence: PMID 12609033, 11133994. Note: Both CYP79F1 and CYP79F2 are involved in methionine-derived aliphatic glucosinolates biosynthesis. CYP79F1 can metabolize homo, di, tri, tetra, penta, and hexahomomethionine to their corresponding aldoximes, and has higher substrate specificity for di or trihomomethionine. CYP79F2, on the other hand, can only metabolize penta and hexahomomethionine. CYP79F1 knockout plants lack short-chain aliphatic glucosinolates, whereas, CYP79F2 knockouts have reduced level of long-chain aliphatic glucosinolates but unchanged level of short chain glucosinolates. CYP79F1 is highly expressed in rosette, stem and silique. CYP79F2 is highly expressed in root.
2. (E)-4-(methylsulfanyl)butanal oxime + dioxygen + a reduced [NADPH-hemoprotein reductase] => 1-(methylsulfanyl)-4-aci-nitrobutane + H2O + an oxidized [NADPH-hemoprotein reductase] (RXN-11414)
   enzyme: CYP83A1 4-methylthiobutanaldoxime monooxygenase [Arabidopsis thaliana], gene not recorded (protein CYP83A1 monooxygenase); evidence: PMID 11158532, 12970475, 11553739, 12049923. Note: CYP83A1 metabolizes aldoximes derived from chain-elongated methionine. The Km for these aliphatic aldoximes is in the range of 20 to 150 uM. Both CYP83A1 and CYP83B1 metabolize phenylacetaldoxime. However phenylacetaldoxime is a better substrate for CYP83B1. The Km of CYP83A1 for phenylacetaldoxime is 3-fold higher than that of CYP83B1. The catalytic efficiency (Kcat/Km) of CYP83B1 is 6 times higher than that of CYP83A1. The reaction is thought to involve a carbon-sulfur lyase to form the thiohydroximate from the intermediate alkylthiohydroximate.
3. 1-(methylsulfanyl)-4-aci-nitrobutane + glutathione => (Z)-1-(glutathion-S-yl)-N-hydroxy-ω-(methylsulfanyl)butan-1-imine + H2O (RXN-11422; spontaneous)
4. (Z)-1-(glutathion-S-yl)-N-hydroxy-ω-(methylsulfanyl)butan-1-imine + H2O => (Z)-1-(L-cysteinylglycin-S-yl)-N-hydroxy-ω-(methylsulfanyl)butan-1-imine + L-glutamate (EC 3.4.19.16; RXN-11430)
   no enzyme is linked to this step in the database
5. (Z)-1-(L-cysteinylglycin-S-yl)-N-hydroxy-ω-(methylsulfanyl)butan-1-imine + H2O => (Z)-1-(L-cystein-S-yl)-N-hydroxy-ω-(methylsulfanyl)butan-1-imine + glycine (EC 3.4.13.23; RXN-19589)
   no enzyme is linked to this step in the database
6. (Z)-1-(L-cystein-S-yl)-N-hydroxy-ω-(methylsulfanyl)butan-1-imine + H2O => (Z)-ω-(methylsulfanyl)butyl-thiohydroximate + pyruvate + ammonium (EC 4.4.1.13; RXN-8052)
   enzyme: alkylthiohydroximate C-S lyase [Arabidopsis thaliana], encoded by AT2G20610; evidence: PMID 14871316. Note: Three lines of evidence were shown to indicate SUR1 is a C-S lyase in glucosinolate biosynthesis: 1) in vivo feeding experiment to the SUR1 mutant plant with p-hydroxyphenylacetaldoxime accumulated the expected C-S lyase substrate S-(p-hydroxyphenylacetohydroximoyl)-L-cysteine; 2) the SUR1 mutant accumulates much less of all glucosinolates measured, compared with the wild type plants, including methionine-, tryptophan- and phenylalanine-derived glucosinolates. It indicates that SUR1 is involved in the C-S lyase step for all glucosinolate biosynthesis; 3) the enzyme activity was further confirmed with the recombinant protein in E. coli, with a commonly used C-S lyase substrate djenkolic acid.
7. (Z)-1-(L-cysteinylglycin-S-yl)-N-hydroxy-ω-(methylsulfanyl)butan-1-imine + H2O => (Z)-ω-(methylsulfanyl)butyl-thiohydroximate + L-seryl-glycine (EC 4.4.1; RXN-11438)
   enzyme: alkylthiohydroximate C-S lyase [Arabidopsis thaliana], encoded by AT2G20610; evidence: PMID 14871316. Note: Three lines of evidence were shown to indicate SUR1 is a C-S lyase in glucosinolate biosynthesis: 1) in vivo feeding experiment to the SUR1 mutant plant with p-hydroxyphenylacetaldoxime accumulated the expected C-S lyase substrate S-(p-hydroxyphenylacetohydroximoyl)-L-cysteine; 2) the SUR1 mutant accumulates much less of all glucosinolates measured, compared with the wild type plants, including methionine-, tryptophan- and phenylalanine-derived glucosinolates. It indicates that SUR1 is involved in the C-S lyase step for all glucosinolate biosynthesis; 3) the enzyme activity was further confirmed with the recombinant protein in E. coli, with a commonly used C-S lyase substrate djenkolic acid.
   follows step 4
8. UDP-α-D-glucose + (Z)-ω-(methylsulfanyl)butyl-thiohydroximate => H+ + 3-(methylsulfanyl)propyl-desulfoglucosinolate + UDP (EC 2.4.1.195; RXN-2208)
   enzyme: UDP-glucose:thiohydroximate S-glucosyltransferase [Arabidopsis thaliana], encoded by AT1G24100; evidence: PMID 15584955. Note: The recombinant enzyme was in vitro assayed with the commercially available substrate phenylacetothiohydroximate. And the product was confirmed as the expected desulfobenzylglucosinolate. UGT74B1 does not act with IAA, or salicylic acid. The UGT74B1 mutant accumulates less than half of all glucosinolates measured, compared with the wild type plants, including methionine-, tryptophan- and phenylalanine-derived glucosinolates. It indicates that UGT74B1 is involved in the glucosylation step for all glucosinolate biosynthesis.
   follows step 6
9. 3-(methylsulfanyl)propyl-desulfoglucosinolate + 3'-phosphoadenylyl-sulfate => adenosine 3',5'-bisphosphate + H+ + glucoiberverin (EC 2.8.2.38; RXN-2209)
   enzyme: 3-methylthiopropyl-desulfoglucosinolate sulfotransferase [Arabidopsis thaliana], encoded by AtSOT18 (AT1G74090); located in cytoplasm; evidence: PMID 15358770, 16367753, 19077143. Note: Three sulfotransferases have been identified to specifically catalyze the sulfo transferring reaction involved in glucosinolate biosynthesis. Substrate specificity varies among the three genes in the same ecotype (C24) and between ecotypes (C24 versus Col). AtSOT16 (C24) has broad substrate specificities. Tryptophan and phenylalanine-derived desulfoglucosinolates (desulfoGS) are the best substrates. Also accepts methionine-derived desulfoGS of chain length C3, C4, C5, C6, C7 and C8, although at much lower activities. AtSOT17 (C24) has narrow substrate specificities. Does not act upon tryptophan-derived desulfoGS. Phenylalanine-derived benzyldesulfoglucosinolate is the best substrate. Also accepts methionine derived desulfoGS but has a strong preference for longer side chains, C6, C7 and C8. AtSOT18 (C24) also has narrow substrate specificities. Does not act upon tryptophan-derived desulfoGS. Accepts phenylalanine-derived desulfoGS. Also accepts methionine derived desulfoGS but has a strong preference of longer side chains, C6, C7 and C8. AtSOT18 (Col) has broad substrate specificities with trytophan, phenylalanine and methionine-derived desulfoGS. Here the enzyme data of AtSOT18 came from the Col ecotype.
   enzyme: 3-methylthiopropyl desulfoglucosinolate sulfotransferase [Arabidopsis thaliana], encoded by AtSOT16 (AT1G74100); located in cytoplasm; evidence: PMID 15358770, 16367753, 19077143. Note: Three sulfotransferases have been identified to specifically catalyze the sulfo transferring reaction involved in glucosinolate biosynthesis. Substrate specificity varies among the three genes in the same ecotype (C24) and between ecotypes (C24 versus Col). AtSOT16 (C24) has broad substrate specificities. Tryptophan and phenylalanine-derived desulfoglucosinolates (desulfoGS) are the best substrates. Also accepts methionine-derived desulfoGS of chain length C3, C4, C5, C6, C7 and C8, although at much lower activities. AtSOT17 (C24) has narrow substrate specificities. Does not act upon tryptophan-derived desulfoGS. Phenylalanine-derived benzyldesulfoglucosinolate is the best substrate. Also accepts methionine derived desulfoGS but has a strong preference for longer side chains, C6, C7 and C8. AtSOT18 (C24) also has narrow substrate specificities. Does not act upon tryptophan-derived desulfoGS. Accepts phenylalanine-derived desulfoGS. Also accepts methionine derived desulfoGS but has a strong preference of longer side chains, C6, C7 and C8. AtSOT18 (Col) has broad substrate specificities with trytophan, phenylalanine and methionine-derived desulfoGS. Here, the enzyme data of AtSOT16 came from the C24 ecotype.
   enzyme: 3-methylthiopropyl-desulfoglucosinolate sulfotransferase [Arabidopsis thaliana], encoded by AtSOT17 (AT1G18590); located in cytoplasm; evidence: PMID 15358770, 16367753, 19077143. Note: Three sulfotransferases have been identified to specifically catalyze the sulfo transferring reaction involved in glucosinolate biosynthesis. Substrate specificity varies among the three genes in the same ecotype (C24) and between ecotypes (C24 versus Col). AtSOT16 (C24) has broad substrate specificities. Tryptophan and phenylalanine-derived desulfoglucosinolates (desulfoGS) are the best substrates. Also accepts methionine-derived desulfoGS of chain length C3, C4, C5, C6, C7 and C8, although at much lower activities. AtSOT17 (C24) has narrow substrate specificities. Does not act upon tryptophan-derived desulfoGS. Phenylalanine-derived benzyldesulfoglucosinolate is the best substrate. Also accepts methionine derived desulfoGS but has a strong preference for longer side chains, C6, C7 and C8. AtSOT18 (C24) also has narrow substrate specificities. Does not act upon tryptophan-derived desulfoGS. Accepts phenylalanine-derived desulfoGS. Also accepts methionine derived desulfoGS but has a strong preference of longer side chains, C6, C7 and C8. AtSOT18 (Col) has broad substrate specificities with trytophan, phenylalanine and methionine-derived desulfoGS. Here the enzyme data of ATSOT17 came from the C24 ecotype.
10. glucoiberverin + dioxygen + NADPH + H+ => glucoiberin + NADP+ + H2O (EC 1.14.13.237; RXN-2221)
   enzyme: 3-methylthiopropylglucosinolate [Arabidopsis thaliana], encoded by GS-OX3 (AT1G62560)
   enzyme: 3-methylthiopropylglucosinolate S-oxygenase [Arabidopsis thaliana], encoded by GS-OX1 (AT1G65860), GS-OX2 (AT1G62540)
11. glucoiberin + dioxygen + H2O => 3-hydroxypropyl-glucosinolate + methanesulfonate + H+ (EC 1.14.11; RXN-2223)
   enzyme: 3-methylsulfinylpropylglucosinolate dioxygenase (hydroxylation) [Arabidopsis thaliana], encoded by AT4G03050; evidence: PMID 11251105. Note: AOP3 and AOP2 both belong to the 2-oxoglutarate-dependent dioxygenase gene family. The two genes were evolved from a gene duplication event and further diverged to catalyze two different reactions in glucosinolate modification. The AOP3 gene varies among Arabidopsis ecotypes. Expressing the ecotype Landsberg erecta (Ler) allele in E.coli was able to convert 3-methylsulfinylpropyl glucosinolate to 3-hydroxypropyl glucosinolate. The Columbia (Col) and Cape Verde Islands (Cvi) alleles do not have the catalytic activity.
12. 3-hydroxypropyl-glucosinolate + sinapoyl-CoA => 3-sinapoyloxypropylglucosinolate + coenzyme A (RXN-11445)
   no enzyme is linked to this step in the database
13. 3-hydroxypropyl-glucosinolate + benzoyl-CoA => glucomalcommin + coenzyme A (RXN-2224)
   no enzyme is linked to this step in the database
   follows step 11
14. glucoiberin + dioxygen => H+ + sinigrin + methanesulfonate (EC 1.14.11; RXN-2222)
   enzyme: 3-methylsulfinylpropylglucosinolate dioxygenase [Arabidopsis thaliana], encoded by AT4G03060; evidence: PMID 11251105. Note: AOP2 and AOP3 both belong to the 2-oxoglutarate-dependent dioxygenase gene family. The two genes were evolved from a gene duplication event and further diverged to catalyze two different reactions in glucosinolate modification. The AOP2 gene varies among Arabidopsis ecotypes. Expressing the ecotype Cape Verde Islands (Cvi) allele in E.coli was able to convert 3-methylsulfinylpropyl glucosinolate to the corresponding allyl glucosinolate. The Landsberg erecta (Ler) and Columbia (Col) alleles do not have the catalytic activity.
   follows step 10

Genes (11): AT1G16400, AT2G20610, AT1G24100, AtSOT18, AtSOT16, AtSOT17, GS-OX3, GS-OX1, GS-OX2, AT4G03050, AT4G03060

Identifier: PWY-1187
Pathway class: Glucosinolate Biosynthesis
Linked pathways: L-homomethionine -> L-homomethionine biosynthesis
Expected taxonomic range: Brassicales
References: PMID 12049923, 11402209, 19483696, 20303821, 12970475

Summary:
Glucosinolates are nitrogen and sulfur containing secondary metabolites found mainly in the order Capparales, which includes crop plants such as oilseed rape, and the model plant Arabidopsis of the Brassicaceae family. Glucosinolates play an important role in plant defense. They also give the typical sharp taste and odor to many members of the Brassicaceae family such as mustard. Glucosinolates are derived from amino acids including methionine, phenylalanine and tyrosine, or tryptophan and are grouped into aliphatic, aromatic, and indolic glucosinolates, respectively. Most of our knowledge on glucosinolate metabolism came from studies in Arabidopsis. Arabidopsis accumulates over 30 different glucosinolates, of which the majority are aliphatic glucosinolates derived from chain elongated methionine (range from homomethionine to hexahomomethionine). The profile of these glucosinolates varies a lot among Arabidopsis ecotypes, a result of allelic variation of the genes involved in glucosinolate biosynthesis. The depicted pathway only illustrates one example of methionine-derived glucosinolates, specifically homomethione-derived (example here is a C3 glucosinolate; C3 referring to the number of methylene groups in the side chain). It should be noted that chain-elongated methiones are converted to their corresponding glucosinolates in a similar fashion. The conversion of aldoxime to thiohydroximate in glucosinolate biosynthesis involves the incorporation of reduced sulfur. Cysteine was previously suggested to be the sulfur-donor. Recent evidence indicates, however, glutathione is more likely to be the sulfur-donating molecule [PMID 19483696].
